A KEGG ortholog group

Pathways:
  RNA polymerase (map03020)
  Cytosolic DNA-sensing pathway (map04623)

Diseases:
  Treacher Collins syndrome (H00610)
  Hypomyelinating leukodystrophy (H00679)

Functional classification:
  KEGG Orthology (KO) > Brite Hierarchies > Protein families: genetic information processing > Transcription machinery
  Transcription machinery > Eukaryotic type > RNA polymerase III system > RNA polymerase III > Core subunits
  Transcription machinery > Eukaryotic type > RNA polymerase I system > RNA polymerase I > Core subunits
  RNA polymerases [br01611.html] > RNA polymerases in prokaryotes and eukaryotes

Name of this ortholog: DNA-directed RNA polymerases I and III subunit RPAC1
KEGG ortholog K03027
Symbol: RPAC1, RPC40, POLR1C

Genes in model organisms:
  Homo sapiens (human): POLR1C
  Mus musculus (house mouse): Polr1c
  Drosophila melanogaster (fruit fly): Polr1C
  Caenorhabditis elegans (nematode): rpac-40
  Saccharomyces cerevisiae (budding yeast): RPC40
  Arabidopsis thaliana (thale cress): RPAC43, ATRPAC42
  Rattus norvegicus (rat): Polr1c
  Danio rerio (zebrafish): polr1c
  Schizosaccharomyces pombe (fission yeast): rpc40
  Oryza sativa japonica (Japanese rice): 4332531

Cross-references:
  COG: COG0202

References:
  Engel C et al. RNA polymerase I structure and transcription regulation. Nature 502:650-5 (2013) doi:10.1038/nature12712
